Left side:
- N-(octanoyl)-sphing-4-enine-1-phosphate [N-octanoylsphingosine 1-phosphate(2−)] (inside): CHEBI:85376; formula C26H50NO6P, charge -2; SMILES CCCCCCCCCCCCC/C=C/[C@@H](O)[C@H](COP(=O)([O-])[O-])NC(=O)CCCCCCC
Right side:
- N-(octanoyl)-sphing-4-enine-1-phosphate [N-octanoylsphingosine 1-phosphate(2−)] (outside): CHEBI:85376; formula C26H50NO6P, charge -2; SMILES CCCCCCCCCCCCC/C=C/[C@@H](O)[C@H](COP(=O)([O-])[O-])NC(=O)CCCCCCC
Reaction SMILES (left to right): CCCCCCCCCCCCC/C=C/[C@@H](O)[C@H](COP(=O)([O-])[O-])NC(=O)CCCCCCC>>CCCCCCCCCCCCC/C=C/[C@@H](O)[C@H](COP(=O)([O-])[O-])NC(=O)CCCCCCC
Status: approved, transport across a membrane, chemically balanced.

Literature: PMID:23863933

These participants make up RHEA:45692: N-(octanoyl)-sphing-4-enine-1-phosphate(in) = N-(octanoyl)-sphing-4-enine-1-phosphate(out)
Specific form of: an N-acylsphing-4-enine 1-phosphate(in) = an N-acylsphing-4-enine 1-phosphate(out) (RHEA:38955)
